Reaction: CO2 (MNXM13) + oxidized Watasenia luciferin (MNXM3682) + hnu (MNXM517) = Watasenia luciferin (MNXM4131) + O2 (MNXM735438)
Not balanced or not checked.
Compounds:
- CO2 (MNXM13; chebi:16526), CO2, charge 0, SMILES O=C=O
- oxidized Watasenia luciferin (MNXM3682; chebi:57935), C25H19N3O9S2, charge -2, SMILES O=C(CC1=CC=C(OS(=O)(=O)[O-])C=C1)NC1=NC=C(C2=CC=C(OS(=O)(=O)[O-])C=C2)N=C1CC1=CC=CC=C1
- hnu (MNXM517; chebi:30212)
- Watasenia luciferin (MNXM4131; chebi:58229), C26H19N3O9S2, charge -2, SMILES O=C1C(CC2=CC=C(OS(=O)(=O)[O-])C=C2)=NC2=C(CC3=CC=CC=C3)NC(C3=CC=C(OS(=O)(=O)[O-])C=C3)=CN12
- O2 (MNXM735438; chebi:15379), O2, charge 0, SMILES O=O

The same reaction in each source database:
- Rhea: Watasenia luciferin + O2 = oxidized Watasenia luciferin + hnu + CO2

Names: Watasenia-luciferin 2-monooxygenase
EC numbers: 1.13.12.8 (Watasenia-luciferin 2-monooxygenase)
Source identifiers: Rhea 18057
MetaNetX MNXR165925
